Pathway: GMP biosynthesis
Organism: Shewanella sediminis (strain HAW-EB3)

Class: Purine metabolism

Sub-pathway: GMP from XMP (L-Gln route)
Step 1 of 1: GMP synthase [glutamine-hydrolyzing], gene guaA (Ssed_3123), UniProt A8FY04, EC 6.3.5.2
  XMP + L-glutamine + ATP + H2O = GMP + L-glutamate + AMP + diphosphate + 2 H(+) [RHEA:11680]
  Evidence for the pathway: by sequence model
